# Mepyramine H1-Antihistamine Action (SMP0057583, PW058508)

Organism: Homo sapiens
Category: Metabolite Pathway / Drug Action

## Summary
Mepyramine (pyrilamine) is a first-generation ethylenediamine H1-antihistamine. H1-antihistamines interfere with the agonist action of histamine at the H1 receptor and are administered to attenuate inflammatory process in order to treat conditions such as allergic rhinitis, allergic conjunctivitis, and urticaria. Reducing the activity of the NF-κB immune response transcription factor through the phospholipase C and the phosphatidylinositol (PIP2) signalling pathways also decreases antigen presentation and the expression of pro-inflammatory cytokines, cell adhesion molecules, and chemotactic factors. Furthermore, lowering calcium ion concentration leads to increased mast cell stability which reduces further histamine release. First-generation antihistamines readily cross the blood-brain barrier and cause sedation and other adverse central nervous system (CNS) effects (e.g. nervousness and insomnia). Second-generation antihistamines are more selective for H1-receptors of the peripheral nervous system (PNS) and do not cross the blood-brain barrier. Consequently, these newer drugs elicit fewer adverse drug reactions.

## Proteins
Gβ (GNB1, P62873); Protein kinase C beta type (PRKCB, P05771); Inositol 1,4,5-trisphosphate receptor type 1 (ITPR1, Q14643); Guanine nucleotide-binding protein G(q) subunit alpha (GNAQ, P50148); 1-phosphatidylinositol 4,5-bisphosphate phosphodiesterase beta-1 (PLCB1, Q9NQ66); Gγ (GNG2, P59768); Nuclear factor NF-kappa-B p105 subunit (NFKB1, P19838); Histamine H1 receptor (HRH1, P35367)

## Metabolites
1,2-diacyl-sn-glycerol; Calcium; Guanosine diphosphate; Guanosine triphosphate; Histamine; Inositol 1,4,5-trisphosphate; Mepyramine; Water; phosphatidylinositol 4,5-bisphosphate

## Reactions and transport
1. Transport: Calcium [Endoplasmic Reticulum] => Calcium [Cytoplasm]; transporter: Inositol 1,4,5-trisphosphate receptor type 1 (ITPR1)
2. Histamine H1 receptor (Homo sapiens)_Gαq (Homo sapiens)_Guanosine diphosphate_Gβγ (Homo sapiens) (HRH1, GNAQ, GNB1, GNG2) => Histamine_Histamine H1 receptor (Homo sapiens) (HRH1) + Guanosine triphosphate_Gαq (Homo sapiens) (GNAQ) + Gβγ (GNB1, GNG2); in Cell Membrane
3. Water + phosphatidylinositol 4,5-bisphosphate => 1,2-diacyl-sn-glycerol + Inositol 1,4,5-trisphosphate; enzyme: 1-phosphatidylinositol 4,5-bisphosphate phosphodiesterase beta-1 (PLCB1); in Cell Membrane

## Regulation
[Guanosine triphosphate:Gαq] activates (+) Phospholipase C, beta 1
Histamine activates (+) [Histamine H1 receptor:Gαq:Guanosine diphosphate:Gβγ]
1,2-Diacyl-sn-glycerol activates (+) protein kinase C beta
Inositol 1,4,5-trisphosphate activates (+) Inositol 1,4,5-trisphosphate receptor type 1 (ITPR1)
protein kinase C beta activates (+) Nuclear factor NF-kappa-B p105 subunit (NFKB1)
Calcium activates (+) protein kinase C beta
Mepyramine inhibits (-) [Histamine:Histamine H1 receptor]

## Linked pathways
Mast Cells Release Histamine via Histamine

## References
PMID 22035879, PMID 7913608, PMID 2174351, PMID 15192105, PMID 11118617, PMID 10760467, PMID 9628581, PMID 27108799, PMID 3095147, PMID 16710414, PMID 10833460, PMID 17974005